Organism: Homo sapiens

Regulation collected from pathway and interaction resources:
- PEX14 (Peroxisomal membrane protein PEX14) activates [this gene product] [ELM, HINT, HPRD, IntAct, Lit-BM-17, SIGNOR, SPIKE; PMID 11865044, 19584060, 24235149, 10022913, 10212238, 10837480, 12096124, 19197237, 21525035, 30375424, 22002062, 15798189, 16189514]
- ATM (Serine-protein kinase ATM) activates [this gene product] [HINT, HPRD, Lit-BM-17, PhosphoPoint, PhosphoSite, REACH, RLIMS-P, SIGNOR, Sparser, iPTMnet; PMID 10567403, 26344566, 26512707, 26967755, 32917959, 33391472, 34070860, 34421351]
- PEX12 (Peroxisome assembly protein 12) activates [this gene product] [BioGRID, DOMINO, HINT, HPRD, IntAct, Lit-BM-17, MPPI, SIGNOR, SPIKE; PMID 12456682, 12096124, 10562279, 10837480, 22002062, 19687296, 17145710]
- PEX2 (Peroxisome biogenesis factor 2) inhibits [this gene product] [SIGNOR, SPIKE; PMID 19687296, 16189514]
- PEX1 (Peroxisomal ATPase PEX1) activates [this gene product] [SIGNOR; PMID 16314507]
- PEX6 (Peroxisomal ATPase PEX6) activates [this gene product] [SIGNOR; PMID 16314507]
- UBE2D1 (Ubiquitin-conjugating enzyme E2 D1) activates [this gene product] [SIGNOR; PMID 19687296]
- UBE2D2 (Ubiquitin-conjugating enzyme E2 D2) inhibits [this gene product] [SIGNOR; PMID 19687296]
- E2F4 (Transcription factor E2F4) regulates transcription of [this gene product] [HTRIdb; PMID 17531812]
- Phosphorylation at Ser141 by ATM [PhosphoSite, REACH, RLIMS-P, SIGNOR, Sparser; PMID 26344566, 26512707, 26967755, 32917959, 33391472, 34070860, 34421351]
- Binding partners, no direction known: AGXT [DIP, HINT, HPRD, IntAct; PMID 22529745, 25369882, 15911627]; DDO [BioGRID, HPRD; PMID 9820813]; HSPA1A [HPRD, SPIKE; PMID 11415446, 16713569]; PDZK1 [HPRD, SPIKE; PMID 16189514]; PEX10 [HPRD, SPIKE; PMID 10837480, 16189514]; PEX13 [ELM, HINT, HPRD; PMID 11865044, 19584060, 30375424, 8858165]; PEX7 [HINT, HPRD, Lit-BM-17, SPIKE; PMID 11546814, 11865044, 30375424, 22002062, 16189514]; SIRT3 [HPRD, SPIKE; PMID 16189514]; SNUPN [HPRD, SPIKE; PMID 16169070]; SSTR5 [HPRD, InnateDB; PMID 16012170]

Intercellular roles and location: intracellular

Target: PEX5
Identifier: P50542
Protein name: Peroxisomal targeting signal 1 receptor